Reaction: ApoC1 + ApoC2 + ApoC3 + ApoE + ApoA1 + 2 cholesterol + 2 phosphatidylcholine(1+) + Rtotal c + R total 2 position + R total 3 position + glycerol = High Density Lipoprotein + H2O
Not balanced or not checked.

The same reaction in each source database:
- BiGG: Glycerol + Rtotal c + R total 2 position + R total 3 position + 2 Chsterol c + 2 Phosphatidylcholine (homo sapiens) + ApoA1 + ApoC1 + ApoC2 + ApoC3 + ApoE = H2O H2O + High Density Lipoprotein

Names: Degradation of HDL

Source identifiers: BiGG HDL_HSDEG
MetaNetX MNXR158120
